MNXR187423: reaction in the MetaNetX namespace

Reaction: 30-hydroxy-beta-amyrin + Reduced flavin + O2 = Flavin + 30-oxo-beta-amyrin + 2 H2O
Not balanced or not checked.
Compounds:
- 30-hydroxy-beta-amyrin (MNXM14644; metacycM:CPD-13668), C30H50O2, charge 0, SMILES CC1(C)C2CC[C@]3(C)C(CC=C4C5C[C@@](C)(CO)CC[C@]5(C)CC[C@]43C)[C@@]2(C)CC[C@@H]1O
- Reduced flavin (MNXM728242; seedM:cpd21035), C12H11N4O2*, charge 0, SMILES [*]N1C2=CC(C)=C(C)C=C2NC2C(=O)NC(=O)N=C21
- O2 (MNXM735438; chebi:15379), O2, charge 0, SMILES O=O
- Flavin (MNXM729101; seedM:cpd11630), C12H9N4O2*, charge 0, SMILES [*]N1C2=CC(C)=C(C)C=C2N=C2C(=O)NC(=O)N=C21
- 30-oxo-beta-amyrin (MNXM819061; metacycM:CPD-21333), C30H48O2, charge 0, SMILES CC1(C)C2CC[C@]3(C)C(CC=C4C5C[C@@](C)(C=O)CC[C@]5(C)CC[C@]43C)[C@@]2(C)CC[C@@H]1O
- H2O (WATER; mnx:WATER), H2O, charge 0, SMILES [H]O[H]

The same reaction in each source database:
- ModelSEED rxn47407: O2 + Reduced flavin + 30-hydroxy-beta-amyrin = 2 H2O + H+ + Flavin + 30-oxo-beta-amyrin
